Automatic matches of the figure's words to Homo sapiens gene names (unchecked): PIAS3, TRAF4, PRMT1, LCK, AKT1, AKT2

Caption: Regulation of Smurf ubiquitin ligase activity and protein levels in cancers. Smurf ubiquitin ligase activity and protein levels are tightly controlled. Smurf activity toward substrates is enhanced by activators (e.g., UBC12, PIAS3) and is repressed by inhibitors (e.g., PKA, and c-SRC/LCK). Upstream regulators (e.g., TRB3, TRAF4, PRMT1, CKIP1, Chk1, IRAK2, Smurf2) increase the degradation of Smurf1/2 via the proteasome pathway, yet Akt1/2 precludes Smurf1 from proteolysis. The regulation of Smurfs ultimately results in the modulation of tumor biological functions, such as cell EMT, proliferation, apoptosis, invasion, growth, and migration.
Paper: Posttranslational Modifications of Smurfs: Emerging Regulation in Cancer. Longtao Yang, et al. Front Oncol. 2020;10:610663. PMC7950759, F3
Pathway figure: Smurf ubiquitin ligase activity and protein levels in cancers
